# SO4326 - Shewanellaceae

Organism: Shewanellaceae
Source: RegPrecise 3
Regulator type: Transcription factor
Regulation mode: repressor
Genomes: Shewanella sp ANA-3 (3 genes); Shewanella oneidensis MR-1 (3 genes); Shewanella piezotolerans WP3 (3 genes); Shewanella amazonensis SB2B (3 genes); Shewanella woodyi ATCC 51908 (3 genes); Shewanella pealeana ATCC 700345 (3 genes); Shewanella sediminis HAW-EB3 (3 genes); Shewanella halifaxensis HAW-EB4 (3 genes)
Most common sites: ATGAATGAACGTTCATTCAT, ATGAATGAACGTTCATTCAC, ATGAATGAACATTCATTCAC, GTGAATGAACGTTCATTCAG

Regulated gene orthologs, most conserved first:
- vexB (Probable Co/Zn/Cd efflux system membrane fusion protein): 8 of 8 genomes (Shewana3_0372, SO_4327, swp_0379, Sama_3268, Swoo_0466, Spea_0358, Ssed_4149, Shal_3932)
- vexA (Cation/multidrug efflux pump): 8 of 8 genomes (Shewana3_0371, SO_4327.1, swp_0378, Sama_3269, Swoo_0465, Spea_0357, Ssed_4150, Shal_3933)
- vexR (putative bile resistance transcriptional regulator VexR, TetR family): 7 of 8 genomes (Shewana3_0373, SO_4326, Sama_3267, Swoo_0467, Spea_0359, Ssed_4148, Shal_3931)

Biological process: Multidrug resistance
Regulator family: TetR
